# Xanomeline
KEGG drug group DG01300

[Class]
* Neuropsychiatric agent
* DG01490  Muscarinic cholinergic receptor agonist

[Members]
* D06330  Xanomeline (USAN)
* D06331  Xanomeline tartrate (USAN)
